Complement and coagulation cascades - Homo sapiens (human)
KEGG pathway hsa04610
Organism: Homo sapiens (human) (Eukaryotes > Animals > Mammals > Primates)
Class: Organismal Systems > Immune system

The complement system is a proteolytic cascade in blood plasma and a mediator of innate immunity, a nonspecific defense mechanism against pathogens. There are three pathways of complement activation: the classical pathway, the lectin pathway, and the alternative pathway. All of these pathways generate a crucial enzymatic activity that, in turn, generates the effector molecules of complement. The main consequences of complement activation are the opsonization of pathogens, the recruitment of inflammatory and immunocompetent cells, and the direct killing of pathogens. Blood coagulation is another series of proenzyme-to-serine protease conversions, culminating the formation of thrombin, the enzyme responsible for the conversion of soluble fibrinogen to the insoluble fibrin clot. Protease-activated receptors, such as those activated by thrombin, are members of G protein-coupled receptors and function as a mediator of innate immunity. The kallikrein-kinin system is an endogenous metabolic cascade, triggering of which results in the release of vasoactive kinins (bradykinin-related peptides). Kinin peptides are implicated in many physiological and pathological processes including the regulation of blood pressure and sodium homeostasis, inflammatory processes, and the cardioprotective effects of preconditioning.

Interactions and regulation
- Key: -> activation, -| inhibition, => induced expression, =| repressed expression, --- binding, -+- dissociation, ..> indirect effect, -/- lost interaction, ... state change.
- F7 -> Coagulation factor VIIa
- C3 -> Complement C3(H2O)
- the complex of Complement C3(H2O) + CFD -> Complement C3(H2O)/Complement factor Bb
- Complement C3(H2O)/Complement factor Bb -> C3
- C3 -> Complement component 3b
- SERPINC1/SERPINA5 -| Coagulation factor IXa
- the complex of Coagulation factor IXa + Coagulation factor VIIIa -> F10
- F10 -> Coagulation factor Xa
- the complex of VWF + F8 -> Coagulation factor VIIIa
- SERPINC1/SERPING1 -| Coagulation factor XIa; Coagulation factor XIIa; Plasma kallikrein
- Coagulation factor XIIa -> F11; KLKB1
- F11 -> Coagulation factor XIa
- Coagulation factor XIa -> F9
- F9 -> Coagulation factor IXa
- KLKB1 -> Plasma kallikrein
- Plasma kallikrein -> F12; KNG1; PLG
- F12 -> Coagulation factor XIIa
- KNG1 -> Bradykinin
- Bradykinin -> BDKRB1/BDKRB2
- PLG -> Plasmin
- Plasmin -> C3; C5
- C3 -> C3a anaphylatoxin
- C3a anaphylatoxin -> C3AR1
- C5 -> Complement component 5b; C5a anaphylatoxin
- C5a anaphylatoxin -> C5AR1
- SERPING1 -| C1QA group (C1QA, C1QB, C1QC, C1R, C1S); the complex of MBL2 + MASP2/MASP1
- C1QA group -> C4A/C4B; C2
- C4A/C4B -> Complement component 4b/Complement component 2a
- Complement component 4b/Complement component 2a -> C3
- C2 -> Complement component 4b/Complement component 2a
- the complex of MBL2 + MASP2/MASP1 -> C4A/C4B; C2
- CFD -> the complex of Complement C3(H2O) + CFB
- TFPI -| Coagulation factor VIIa; Coagulation factor Xa
- the complex of F3 + Coagulation factor VIIa -> F10
- the complex of Coagulation factor Xa + Coagulation factor Va -> F2
- F2 -> Thrombin
- Thrombin -> FGA/FGB/FGG; F13A1/F13B; F2R; F2RL2/F2RL3; CPB2; C3; C5
- F13A1/F13B -> Coagulation factor XIIIa
- CPB2 -| Plasmin
- FGA/FGB/FGG -> Fibrin
- F5 -> Coagulation factor Va
- SERPINA5 -| APC
- APC -| SERPINE1 group (SERPINE1, SERPINB2, SERPINA5, SERPINE2)
- APC -> F2R
- SERPINE1 group -| PLAT; PLAU
- PLAU -> PLG; PLAUR
- PLAT -> PLG
- the complex of Complement component 3b + CFD -> Complement component 3b/Complement factor Bb
- Complement component 3b/Complement factor Bb -> C3
- CFD -> the complex of Complement component 3b + CFB
- CFHR4 group (CFHR4, CFHR3, CFHR1, CFHR2, CFHR5) -| CFH
- SERPINC1/SERPINA5 -| Coagulation factor Xa
- the complex of Thrombin + THBD + PROCR -> PROC
- PROC -> APC
- the complex of APC + PROS1 -| Coagulation factor Va; Coagulation factor VIIIa
- A2M -| PLAU
- SERPINA1/SERPING1 -| PLAU
- the complex of CD46/C4BPA/C4BPB + CFI -> Complement component 4b
- Complement component 4b/Complement component 2a/Complement component 3b -> C5
- Complement component 3b/Complement factor Bb -> C5
- the complex of CFI + CR1 group (CR1, CR1L, CFH, CD46) -> Complement component 3b
- Complement component 3b -> VSIG4; CR1/CR1L
- SERPIND1 group (SERPIND1, SERPINC1, SERPINA5, SERPINE2) -| Thrombin
- A2M -| Thrombin
- A2M -| Plasmin
- SERPINA1 group (SERPINA1, SERPINE2, SERPINF2, SERPING1) -| Plasmin
- CD59 -| Complement component 5b
- the complex of CFI + CR1/CR1L -> Complement iC3b
- Complement iC3b -> VSIG4; CR1/CR1L; CR2; ITGAM/ITGB2; ITGAX/ITGB2
- Complement component 3d -> CR2
- CLU -| Complement component 5b
- VTN -| the complex of C6 group (C6, C7, C8A, C8B, C8G, C9) + Complement component 5b

Genes
- C4B_2 (100293534): complement component 4B (Chido/Rodgers blood group), copy 2 [K03989]
- PROCR (10544): protein C receptor [K06557]
- MASP2 (10747): MBL associated serine protease 2 [K03993; EC 3.4.21.104]
- CFHR4 (10877): complement factor H related 4 [K23816]
- CFHR3 (10878): complement factor H related 3 [K23815]
- C4A_2 (110384692): 6p21.33 complement C4A (Rodgers blood group)-like [K03989]
- VSIG4 (11326): V-set and immunoglobulin domain containing 4 [K19822]
- CLU (1191): clusterin [K17252]
- CPB2 (1361): carboxypeptidase B2 [K01300; EC 3.4.17.20]
- CR1 (1378): complement C3b/C4b receptor 1 (Knops blood group) [K04011]
- CR1L (1379): complement C3b/C4b receptor 1 like [K04011]
- CR2 (1380): complement C3d receptor 2 [K04012]
- CD55 (1604): CD55 molecule (Cromer blood group) [K04006]
- CFD (1675): complement factor D [K01334; EC 3.4.21.46]
- A2M (2): alpha-2-macroglobulin [K03910]
- F2 (2147): coagulation factor II, thrombin [K01313; EC 3.4.21.5]
- F2R (2149): coagulation factor II thrombin receptor [K03914]
- F2RL2 (2151): coagulation factor II thrombin receptor like 2 [K04235]
- F3 (2152): coagulation factor III, tissue factor [K03901]
- F5 (2153): coagulation factor V [K03902]
- F7 (2155): coagulation factor VII [K01320; EC 3.4.21.21]
- F8 (2157): coagulation factor VIII [K03899]
- F9 (2158): coagulation factor IX [K01321; EC 3.4.21.22]
- F10 (2159): coagulation factor X [K01314; EC 3.4.21.6]
- F11 (2160): coagulation factor XI [K01323; EC 3.4.21.27]
- F12 (2161): coagulation factor XII [K01328; EC 3.4.21.38]
- F13A1 (2162): coagulation factor XIII A chain [K03917; EC 2.3.2.13]
- F13B (2165): coagulation factor XIII B chain [K03906]
- FGA (2243): fibrinogen alpha chain [K03903]
- FGB (2244): fibrinogen beta chain [K03904]
- FGG (2266): fibrinogen gamma chain [K03905]
- SERPIND1 (3053): serpin family D member 1 [K03912]
- CFH (3075): complement factor H [K04004]
- CFHR1 (3078): complement factor H related 1 [K23815]
- CFHR2 (3080): complement factor H related 2 [K23815]
- CFI (3426): complement factor I [K01333; EC 3.4.21.45]
- ITGAM (3684): integrin subunit alpha M [K06461]
- ITGAX (3687): integrin subunit alpha X [K06462]
- ITGB2 (3689): integrin subunit beta 2 [K06464]
- KLKB1 (3818): kallikrein B1 [K01324; EC 3.4.21.34]
- KNG1 (3827): kininogen 1 [K03898]
- MBL2 (4153): mannose binding lectin 2 [K03991]
- CD46 (4179): CD46 molecule [K04007]
- SERPINC1 (462): serpin family C member 1 [K03911]
- SERPINE1 (5054): serpin family E member 1 [K03982]
- SERPINB2 (5055): serpin family B member 2 [K19821]
- SERPINA5 (5104): serpin family A member 5 [K03913]
- SERPINA1 (5265): serpin family A member 1 [K03984]
- SERPINE2 (5270): serpin family E member 2 [K16643]
- PLAT (5327): plasminogen activator, tissue type [K01343; EC 3.4.21.68]
- PLAU (5328): plasminogen activator, urokinase [K01348; EC 3.4.21.73]
- PLAUR (5329): plasminogen activator, urokinase receptor [K03985]
- PLG (5340): plasminogen [K01315; EC 3.4.21.7]
- SERPINF2 (5345): serpin family F member 2 [K03983]
- PROC (5624): protein C, inactivator of coagulation factors Va and VIIIa [K01344; EC 3.4.21.69]
- PROS1 (5627): protein S [K03908]
- MASP1 (5648): MBL associated serine protease 1 [K03992; EC 3.4.21.-]
- BDKRB1 (623): bradykinin receptor B1 [K03915]
- BDKRB2 (624): bradykinin receptor B2 [K03916]
- CFB (629): complement factor B [K01335; EC 3.4.21.47]
- TFPI (7035): tissue factor pathway inhibitor [K03909]
- THBD (7056): thrombomodulin [K03907]
- SERPING1 (710): serpin family G member 1 [K04001]
- C1QA (712): complement C1q A chain [K03986]
- C1QB (713): complement C1q B chain [K03987]
- C1QC (714): complement C1q C chain [K03988]
- C1R (715): complement C1r [K01330; EC 3.4.21.41]
- C1S (716): complement C1s [K01331; EC 3.4.21.42]
- C2 (717): complement C2 [K01332; EC 3.4.21.43]
- C3 (718): complement C3 [K03990]
- C3AR1 (719): complement C3a receptor 1 [K04009]
- C4A (720): complement C4A (Chido/Rodgers blood group) [K03989]
- C4B (721): complement C4B (Chido/Rodgers blood group) [K03989]
- C4BPA (722): complement component 4 binding protein alpha [K04002]
- C4BPB (725): complement component 4 binding protein beta [K04003]
- C5 (727): complement C5 [K03994]
- C5AR1 (728): complement C5a receptor 1 [K04010]
- C6 (729): complement C6 [K03995]
- C7 (730): complement C7 [K03996]
- C8A (731): complement C8 alpha chain [K03997]
- C8B (732): complement C8 beta chain [K03998]
- C8G (733): complement C8 gamma chain [K03999]
- C9 (735): complement C9 [K04000]
- VTN (7448): vitronectin [K06251]
- VWF (7450): von Willebrand factor [K03900]
- CFHR5 (81494): complement factor H related 5 [K23817]
- ADTRP (84830): androgen dependent TFPI regulating protein [K29010]
- F2RL3 (9002): F2R like thrombin or trypsin receptor 3 [K04236]
- CD59 (966): CD59 molecule (CD59 blood group) [K04008]

Compounds on the reference map, across all species
Fibrin; Bradykinin; Plasmin; Thrombin; Coagulation factor Xa; Plasma kallikrein; C3a anaphylatoxin; Coagulation factor IXa; Coagulation factor XIa; Coagulation factor VIIa; Coagulation factor XIIa; Coagulation factor Va; Coagulation factor VIIIa; C5a anaphylatoxin; Complement component 2a; Complement component 2b; Complement component 3b; Complement component 3f; Complement iC3b; Complement component 3dg; Complement component 3c; Complement component 3d; Complement C3(H2O); Complement factor Bb; Complement component 4a; Complement component 4b; Complement component 4c; Complement component 4d; Complement component 5b; Coagulation factor XIIIa; APC

Network elements
- Classical pathway of complement cascade, C4/C2 to C3 convertase formation (N01487): [C4,C2] -- ((C1QA,C1QB,C1QC)+C1R+C1S) -> [C4b,C2a] -> (C4b+C2a)
- Classical/Lectin pathway of complement cascade, C5 convertase formation (N01489): C3 -- (C4b+C2a) -> C3b -> (C4b+C2a+C3b)
- Common pathway of complement cascade, MAC formation (N01490): C5 -- ((C4b+C2a+C3b),(C3b+Bb+C3b)) -> C5b -> (C5b+C6+C7+C8+C9)
- Lectin pathway of complement cascade, C4/C2 to C3 convertase formation (N01491): [C4,C2] -- ((MBL2,COLEC10/11,FCN)+MASP1/2) -> [C4b,C2a] -> (C4b+C2a)
- Alternative pathway of complement cascade, C3 convertase formation (N01493): C3 -> C3H2O -> (C3H2O+CFB) -- CFD -> (C3H2O+Bb)
- Alternative pathway of complement cascade, C3/5 convertase formation (N01494): C3 -- ((C3H2O+Bb),(C3b+Bb)) -> C3b -> (C3b+CFB) -- CFD -> (C3b+Bb) -> ((C3b+Bb)+CFP) -> ((C3b+Bb+C3b)+CFP)
- Classical/Lectin pathway of complement cascade, C4b breakdown (N01495): (C4b+C2a) -- C4BP -> C4b -- (CFI+C4BP) -> (C4c,C4d)
- Alternative pathway of complement cascade, C3b breakdown (N01496): (C3b+Bb) -- (CFH,(CD55+CR1)) -> C3b -- (CFI+(CFH,CR1,CD46)) -> iC3b -- (CFI+CR1) -> C3dg -- Plasmin -> C3d
- Extrinsic pathway of coagulation cascade, F7 activation (N01503): F7 -- Protease -> F7a -> (F7a+F3)
- Regulation of complement cascade, CFHR (N01504): CFHR -| CFH
- Regulation of complement cascade, MAC inhibition (N01505): (CD59,CLU,VTN) -| (C5b+C6+C7+C8+C9)
- Intrinsic pathway of coagulation cascade, F12 activation (N01506): F12 -- Kallikrein -> F12a
- Intrinsic pathway of coagulation cascade, F11 activation (N01507): F11 -- F12a -> F11a
- Intrinsic pathway of coagulation cascade, F9 activation (N01508): F9 -- F11a -> F9a -> (F9a+F8a)
- Intrinsic pathway of coagulation cascade, F8 activation (N01509): (F8+VWF) -- (F10a,F2a) -> F8a -> (F9a+F8a)
- Common pathway of coagulation cascade, F10 activation (N01510): F10 -- ((F9a+F8a),(F7a+F3)) -> F10a -> (F10a+F5a)
- Common pathway of coagulation cascade, F5 activation (N01511): F5 -- F2a -> F5a -> (F10a+F5a)
- Common pathway of coagulation cascade, prothrombin activation (N01512): F2 -- (F10a+F5a) -> F2a
- Common pathway of coagulation cascade, fibrinogen to fibrin (N01513): FG -- F2a -> Fibrin
- Common pathway of coagulation cascade, F13 activation (N01514): F13 -- F2a -> F13a
- Regulation of coagulation cascade, protein C system (N01515): PROC -- (F2a+THBD+PROCR) -> APC -> (APC+PROS1) -| (F5a,F8a)
- Kallikrein-kinin system, prekallikrein activation (N01516): KLKB1 -- F12a -> Kallikrein
- Kallikrein-kinin system, HMWK to bradykinin (N01517): KNG1 -- Kallikrein -> Bradykinin -> BDKRB
- Fibrinolytic system (N01518): PLG -- (PLAU,PLAT) -> Plasmin
- Regulation of coagulation cascade, AT3 (N01519): SERPINC1 -| (F2a,F9a,F10a,F11a,F12a)
- Regulation of fibrinolytic system, C1INH (N01520): SERPING1 -| (F11a,F12a,Kallikrein,Plasmin,PLAU,C1R,C1S,MASP1/2)
- Regulation of coagulation cascade, HCF2 (N01521): SERPIND1 -| F2a
- Regulation of fibrinolytic system, AAP (N01522): SERPINF2 -| Plasmin
- Regulation of fibrinolytic system, AAT (N01523): SERPINA1 -| (Plasmin,PLAU)
- Regulation of fibrinolytic system, PAI (N01524): PAI -| (PLAU,PLAT)

Drugs
- Aminocaproic acid (USP/INN); Eptacog alfa (INN); Argatroban (USP); Desmopressin (INN); Tranexamic acid (JP19/USP/INN); Gabexate mesilate (JP19); Fondaparinux sodium (JAN/USP/INN); Ximelagatran (JAN/USAN/INN); Heparin sodium (JP19/USP/INN); Desmopressin acetate (USP); Anticoagulant heparin (USP); Adomiparin sodium (USAN); Bivalirudin (USAN/INN); Apixaban (JAN/USAN/INN); Kallidinogenase (JP19/INN); Reviparin sodium (JAN); Dalteparin sodium (JAN/USP/INN); Danaparoid sodium (JAN/USAN); Deligoparin sodium (USAN/INN); Enoxaparin sodium (JAN/USP/INN); Deltibant (USAN/INN); Desirudin (USAN/INN); Efegatran sulfate (USAN); Napsagatran (USAN); Diaplasinin (USAN); Ecallantide (USAN/INN); Eculizumab (USAN/INN); Razaxaban hydrochloride (USAN); Fidexaban (USAN/INN); Heparin calcium (JP19); Icatibant acetate (JAN/USAN); Parnaparin sodium (JP19); Nonacog alfa (USAN/INN); Octocog alfa (INN); Rurioctocog alfa (genetical recombination) (JAN); Tifacogin (USAN/INN); Tinzaparin sodium (USAN); Thrombomodulin alfa (USAN/INN); Lepirudin (INN); Dabigatran etexilate mesylate (USAN); Rivaroxaban (JAN/USAN/INN); Melagatran (INN); Dabigatran etexilate (USAN/INN); Adomiparin (USAN); Aminomethylbenzoic acid; Gabexate (INN); Moroctocog alfa (INN); Sulodexide (INN); Aleplasinin (USAN/INN); Human blood-coagulation factor IX complex, dried; Freeze-dried human blood-coagulation factor IX; Freeze-dried human blood-coagulation factor VIII; Betrixaban (USAN); Eribaxaban (USAN); Edoxaban tosilate hydrate (JAN); Dabigatran (USAN/INN); Edoxaban (USAN/INN); Vorapaxar (USAN/INN); Vorapaxar sulfate (JAN/USAN); Darexaban maleate (JAN); Atopaxar (USAN); Atopaxar hydrobromide (USAN); Egaptivon pegol (USAN); Letaxaban (USAN/INN); Vatreptacog alfa (activated) (genetical recombination) (JAN); Pegnivacogin sodium (USAN); Turoctocog alfa (INN); Trenonacog alfa (USAN/INN); Delparantag pentahydrochloride (USAN); Idraparinux sodium (USAN); Pegnivacogin (USAN/INN); Eftrenonacog alfa (INN); Nonacog gamma (INN); Efraloctocog alfa (genetical recombination) (JAN); Nonacog beta pegol (INN); Turoctocog alfa pegol (genetical recombination) (JAN); Damoctocog alfa pegol (INN); Rurioctocog alfa pegol (genetical recombination) (JAN); Albutrepenonacog alfa (INN); Octocog beta (genetical recombination) (JAN); Lonoctocog alfa (INN); Emicizumab (USAN/INN); Efmoroctocog alfa (INN); Susoctocog alfa (INN); Simoctocog alfa (INN); Conestat alfa (INN); Andexanet alfa (USAN/INN); Ravulizumab (USAN/INN); Avacopan (JAN/USAN/INN); Lanadelumab (USAN); Caplacizumab (USAN/INN); Marstacimab (USAN); Bivalirudin trifluoroacetate (USAN); Olendalizumab (USAN); Nomacopan (USAN/INN); Pozelimab (USAN); Sutimlimab (USAN/INN); Narsoplimab (USAN); Edoxaban tosylate (USAN); Pegcetacoplan (JAN/USAN/INN); Danicopan (JAN/USAN/INN); Berotralstat (USAN/INN); Berotralstat hydrochloride (JAN/USAN); Crovalimab (USAN/INN); Avacincaptad pegol sodium (JAN/USAN); Milvexian (USAN); Fitusiran sodium (JAN); Tisotumab (USAN); Tisotumab vedotin (USAN/INN); Vilobelimab (USAN); Concizumab (USAN); alpha 1-Antitrypsin; Plasminogen; Gefurulimab (USAN); Iptacopan (USAN/INN); Iptacopan hydrochloride (USAN); Zilucoplan sodium (JAN); Zilucoplan (USAN/INN); Sebetralstat (JAN/USAN/INN); Freeze-dried activated human blood coagulation factor VII concentrate containing factor X; Valoctocogene roxaparvovec (USAN/INN); Efanesoctocog alfa (INN); Vemircopan (USAN/INN); Etranacogene dezaparvovec (USAN/INN); Gruticibart (USAN); Frunexian (USAN); Frunexian hydrochloride (USAN); Feniralstat (USAN/INN); Feniralstat hydrochloride (USAN); Garadacimab (INN); Deucrictibant (USAN/INN); Navenibart (USAN); Denecimig (USAN/INN); Asundexian (JAN/USAN/INN); Ruxoprubart (USAN); Rondaptivon pegol; Riliprubart (USAN/INN); Fidanacogene elaparvovec (USAN/INN); Zaltenibart (USAN/INN); Empasiprubart (USAN/INN); Donidalorsen sodium (USAN); Vonaprument (USAN); Sefaxersen sodium (JAN/USAN); Pegtarazimod (USAN/INN); Pegtarazimod hydrochloride (USAN); Cenvacibart (USAN/INN); Amrecibart (USAN/INN); Marnetegragene autotemcel (USAN/INN)

Related pathways
- Platelet activation; B cell receptor signaling pathway; Inflammatory mediator regulation of TRP channels

References
- Bajic G et al. Complement activation, regulation, and molecular basis for complement-related diseases. EMBO J 34:2735-57 (2015) doi:10.15252/embj.201591881
- Mathern DR and Heeger PS. Molecules Great and Small: The Complement System. Clin J Am Soc Nephrol 10:1636-50 (2015) doi:10.2215/CJN.06230614
- Merle NS et al. Complement System Part I - Molecular Mechanisms of Activation and Regulation. Front Immunol 6:262 (2015) doi:10.3389/fimmu.2015.00262
- Oikonomopoulou K et al. Interactions between coagulation and complement--their role in inflammation. Semin Immunopathol 34:151-65 (2012) doi:10.1007/s00281-011-0280-x
- Kurosawa S and Stearns-Kurosawa DJ. Complement, thrombotic microangiopathy and disseminated intravascular coagulation. J Intensive Care 2:65 (2014) doi:10.1186/s40560-014-0061-4
- Hillmeister P and Persson PB. The Kallikrein-Kinin system. Acta Physiol (Oxf) 206:215-9 (2012) doi:10.1111/apha.12007
- Rau JC et al. Serpins in thrombosis, hemostasis and fibrinolysis. J Thromb Haemost 5 Suppl 1:102-15 (2007) doi:10.1111/j.1538-7836.2007.02516.x
- Crooks MG and Hart SP. Coagulation and anticoagulation in idiopathic pulmonary fibrosis. Eur Respir Rev 24:392-9 (2015) doi:10.1183/16000617.00008414
- Christiaans SC et al. Protein C and acute inflammation: a clinical and biological perspective. Am J Physiol Lung Cell Mol Physiol 305:L455-66 (2013) doi:10.1152/ajplung.00093.2013
- Alberelli MA and De Candia E. Functional role of protease activated receptors in vascular biology. Vascul Pharmacol 62:72-81 (2014) doi:10.1016/j.vph.2014.06.001
- Smith HW and Marshall CJ. Regulation of cell signalling by uPAR. Nat Rev Mol Cell Biol 11:23-36 (2010) doi:10.1038/nrm2821
- Ricklin D and Lambris JD. Complement in immune and inflammatory disorders: pathophysiological mechanisms. J Immunol 190:3831-8 (2013) doi:10.4049/jimmunol.1203487
- Ricklin D and Lambris JD. Complement in immune and inflammatory disorders: therapeutic interventions. J Immunol 190:3839-47 (2013) doi:10.4049/jimmunol.1203200
- Loof TG et al. The role of coagulation/fibrinolysis during Streptococcus pyogenes infection. Front Cell Infect Microbiol 4:128 (2014) doi:10.3389/fcimb.2014.00128
- Jozsi M et al. Factor H-related proteins determine complement-activating surfaces. Trends Immunol 36:374-84 (2015) doi:10.1016/j.it.2015.04.008
